4-trans-undecenoyl-CoA (cpd34621) in ModelSEED biochemistry

formula C32H50N7O17P3S, charge -4, mass 929.765; SMILES CCCCCC/C=C/CCC(=O)SCCNC(=O)CCNC(=O)[C@H](O)C(C)(C)COP(=O)([O-])OP(=O)([O-])OC[C@H]1O[C@@H](n2cnc3c(N)ncnc32)[C@H](O)[C@@H]1OP(=O)([O-])[O-]; InChIKey AFMMIIQKXQNEDN-DUPKWVSKSA-J

Synonyms: 4E-undecenoyl-CoA

MetaCyc CPD-15677

Consumed in:
- Acetyl-CoA + 4-trans-undecenoyl-CoA <=> CoA + 6-trans-3-oxo-tridecenoyl-CoA (rxn41118)
- O2 + 4-trans-undecenoyl-CoA => H2O2 + 2-trans, 4-trans-undecadienoyl-CoA (rxn42864)